Data on one enzyme class from the literature (BRENDA)
Reaction: (5Z,8Z,11Z,14Z,17Z)-icosapentaenoate = (5Z,7E,9E,14Z,17Z)-icosapentaenoate

Hornung, E.; Krueger, C.; Pernstich, C.; Gipmans, M.; Porzel, A.; Feussner, I. Production of (10E,12Z)-conjugated linoleic acid in yeast and tobacco seeds (2005), Biochim. Biophys. Acta, 1738, 105-114.
Organisms: Cutibacterium acnes
Substrates and products: linoleic acid -> (10E,12Z)-octadeca-10,12-dienoic acid
KM: 1.4 mM for linoleic acid
pH optimum: 7.5
Cloning: expression in Escherichia coli, in Saccharomyces cerevisiae and in transgenic tabacco cells

Liavonchanka, A.; Hornung, E.; Feussner, I.; Rudolph, M. In-house SIRAS phasing of the polyunsaturated fatty-acid isomerase from Propionibacterium acnes (2006), Acta Crystallogr. Sect. F, 62, 153-156.
Organisms: Cutibacterium acnes
Reaction and mechanism: (5Z,8Z,11Z,14Z,17Z)-icosapentaenoate = (5Z,7E,9E,14Z,17Z)-icosapentaenoate (double bond isomerization)
Substrates and products: (6Z,9Z,12Z)-octadecatrienoic acid -> (6Z,10E,12Z)-octadecatrienoic acid (linolenic acid); (9Z,12Z)-octadecadienoic acid -> (10E,12Z)-octadecadienoic acid (linoleic acid; product: conjugated linoleic acid, double bond isomerization)
Cofactors: flavin is a putative cofactor, either FAD or FMN
Crystal structure: in two forms
Cloning: overexpression in Escherichia coli as a GST-fusion protein
Purification: of the recombinant protein by glutathione sepharose chromatography

Liavonchanka, A.; Hornung, E.; Feussner, I.; Rudolph, M.G. Structure and mechanism of the Propionibacterium acnes polyunsaturated fatty acid isomerase (2006), Proc. Natl. Acad. Sci. USA, 103, 2576-2581.
Organisms: Cutibacterium acnes
Reaction and mechanism: (5Z,8Z,11Z,14Z,17Z)-icosapentaenoate = (5Z,7E,9E,14Z,17Z)-icosapentaenoate (double bond isomerization)
Substrates and products: (6Z,9Z,12Z)-octadecatrienoic acid -> (6Z,10E,12Z)-octadecatrienoic acid (linolenic acid); (9Z,12Z)-octadecadienoic acid -> (10E,12Z)-octadecadienoic acid (linoleic acid; product: conjugated linoleic acid, double bound isomerization)
Cofactors: FAD
Crystal structure: six crystal structures in apo and product-bound forms, by single isomorphous replacement with anomalous scattering, SIRAS
Cloning: overexpression in Escherichia coli as a GST-fusion protein
Purification: of the recombinant protein by glutathione sepharose chromatography

Rosberg-Cody, E.; Johnson, M.C.; Fitzgerald, G.F.; Ross, P.R.; Stanton, C. Heterologous expression of linoleic acid isomerase from Propionibacterium acnes and anti-proliferative activity of recombinant trans-10, cis-12 conjugated linoleic acid (2007), Microbiology, 153, 2483-2490.
Organisms: Cutibacterium acnes
Natural substrates and products: 9-cis,12-cis-linoleic acid -> 10-trans,12-cis-linoleic acid (product: the product, produced by recombinant Lactococcus lactis and Escherichia coli strains, shows anti-proliferative activities in the human SW480 colon cancer cell line, overview)
Substrates and products: 9-cis,12-cis-linoleic acid -> 10-trans,12-cis-linoleic acid
Subunits: x * 49077, sequence calculaion
Molecular weight: 49077 Da (x * 49077, sequence calculaion)
Cloning: DNA and amino acid sequence determination and analysis, functional overexpression in Lactococcus lactis strain NZ9800 and Escherichia coli strain DH5alpha, which produce 10-trans,12-cis-linoleic acid, overview

Kohno-Murase, J.; Iwabuchi, M.; Endo-Kasahara, S.; Sugita, K.; Ebinuma, H.; Imamura, J. Production of trans-10, cis-12 conjugated linoleic acid in rice (2006), Transgenic Res., 15, 95-100.
Organisms: Cutibacterium acnes
Natural substrates and products: 9-cis,12-cis-linoleic acid -> 10-trans,12-cis-linoleic acid (product: the produced conjugated linoleic acid has anti-carcinogenic and anti-atherosclerosis activity, and modulatory effects on the immune system and lipid metabolism, produced by transgenic Oryza sativa rice grains also as trans-10, cis-12 conjugated linoleic acid methyl ester, overview)
Substrates and products: 9-cis,12-cis-linoleic acid -> 10-trans,12-cis-linoleic acid
Cloning: expression in transgenic Oryza sativa plants by Agrobacterium tumefaciens-mediated transformation under the control of seed-specific promoters from the oleosin and globulin genes, analysis of oil composition in transgenic seeds, overview
Application: biotechnology (the enzyme shows the ability to produce fatty acid components of vegetable oils with novel physiological activities in crops); nutrition (the enzyme shows the ability to produce fatty acid components of vegetable oils with novel physiological activities in crops)

Liavonchanka, A.; Feussner, I. Biochemistry of PUFA double bond isomerases producing conjugated linoleic acid (2008), ChemBioChem, 9, 1867-1872.
Organisms: Cutibacterium acnes
Natural substrates and products: linoleic acid -> (10E,12Z)-octadeca-10,12-dienoic acid
Cofactors: FAD; flavin

Rosberg-Cody, E.; Stanton, C.; OMahony, L.; Wall, R.; Shanahan, F.; Quigley, E.M.; Fitzgerald, G.F.; Ross, R.P. Recombinant lactobacilli expressing linoleic acid isomerase can modulate the fatty acid composition of host adipose tissue in mice (2011), Microbiology, 157, 609-615.
Organisms: Cutibacterium acnes, Cutibacterium acnes NFBC 338 (Lb338)
Substrates and products: 9-cis,12-cis-linoleic acid -> 10-trans,12-cis-linoleic acid [Cutibacterium acnes, Cutibacterium acnes NFBC 338 (Lb338)]

Zhang, B.; Rong, C.; Chen, H.; Song, Y.; Zhang, H.; Chen, W. De novo synthesis of trans-10, cis-12 conjugated linoleic acid in oleaginous yeast Yarrowia lipolytica (2012), Microb. Cell Fact., 11, 51.
Organisms: Cutibacterium acnes
Substrates and products: linoleic acid -> (10E,12Z)-octadeca-10,12-dienoic acid
Subunits: x * 50000, SDS-PAGE
Molecular weight: 50000 Da (x * 50000, SDS-PAGE)
Cloning: expressed in Yarrowia lipolytica

Zhang, B.; Chen, H.; Li, M.; Gu, Z.; Song, Y.; Ratledge, C.; Chen, Y.Q.; Zhang, H.; Chen, W. Genetic engineering of Yarrowia lipolytica for enhanced production of trans-10, cis-12 conjugated linoleic acid (2013), Microb. Cell Fact., 12, 70.
Organisms: Cutibacterium acnes
Substrates and products: linoleic acid -> (10E,12Z)-octadeca-10,12-dienoic acid
Subunits: x * 50000, SDS-PAGE
Molecular weight: 50000 Da (x * 50000, SDS-PAGE)
Cloning: expressed in Yarrowia lipolytica

Enzyme: EC 5.3.3.B2: linoleate (10E,12Z)-isomerase.
Class: Isomerases > Intramolecular oxidoreductases > Transposing C=C bonds
Synonyms: LA isomerase, Linoleic acid isomerase, PAI, polyenoic fatty acid isomerase
Hornung 2005, Names used: PAI
Liavonchanka 2006a, Protein: PPA1039 (Q6A8X5)
Liavonchanka 2006a, Names used: PAI (polyenoic fatty acid isomerase from Propionibacterium acnes); polyenoic fatty acid isomerase
Liavonchanka 2006b, Protein: PPA1039 (Q6A8X5)
Liavonchanka 2006b, Names used: PAI (polyenoic fatty acid isomerase from Propionibacterium acnes); polyenoic fatty acid isomerase
Rosberg-Cody 2011, Names used: Linoleic acid isomerase [Cutibacterium acnes]
Zhang 2012, Names used: LA isomerase; Linoleic acid isomerase; PAI
Zhang 2013, Names used: LA isomerase; Linoleic acid isomerase; PAI